Oliveira2022 - GSM Model of the Xylella fastidiosa’s_iMS508 (BioModels MODEL2205020002): Pentose and glucuronate interconversions
Organism: Xylella fastidiosa
5 reactions and 6 genes.

reaction | equation | compartment | EC | gene rule | PMID
L-Gulonate+NADP+<=>D-Glucuronate+NADPH+H+ | NADP+ + L-Gulonate <=> D-Glucuronate + NADPH + H+ | cytoplasmic | 1.1.1.2, 1.1.1.19 | B9J09_RS03115 or B9J09_RS09035 | -
D-Ribulose5-phosphate<=>D-Xylulose5-phosphate | D-Ribulose 5-phosphate <=> D-Xylulose 5-phosphate | cytoplasmic | 5.1.3.1 | B9J09_RS00910 | -
Pectate+H2O=>2D-Galacturonate | Pectate + H2O => 2 D-Galacturonate | extracellular | 3.2.1.15 | B9J09_RS02715 | -
UTP+D-Glucose1-phosphate<=>Diphosphate+UDP-glucose | D-Glucose 1-phosphate + UTP <=> Diphosphate + UDP-glucose | cytoplasmic | 2.7.7.64, 2.7.7.9 | B9J09_RS02900 | -
UDP-glucose+H2O+2NAD+<=>UDP-glucuronate+2NADH+2H+ | 2 NAD+ + H2O + UDP-glucose <=> UDP-glucuronate + 2 NADH + 2 H+ | cytoplasmic | 1.1.1.22 | B9J09_RS06795 | -

Genes: B9J09_RS03115, B9J09_RS09035, B9J09_RS00910, B9J09_RS02715, B9J09_RS06795, B9J09_RS02900